mTOR pathway gene expression in association with race and clinicopathological characteristics in Black and White breast cancer patients
mTOR pathway gene expression in association with race and clinicopathological characteristics in Black and White breast cancer patients. Mmadili N. Ilozumba, et al. Discov Oncol. 2022 Dec;13:34. PMC9130392, F1

mTOR signaling pathway in cancer (revised from Zoncu et al. Nature Reviews. 2011 12:21–35). 4E-BP1 eukaryotic translation initiation factor 4E-binding protein 1; Akt protein kinase B; HIF1α hypoxia-inducible factor 1α; eIF-4E eukaryotic translation initiation factor 4E; mTORC1 mammalian Target of Rapamycin complex 1; mTORC2 mammalian Target of Rapamycin complex 2; Rheb Ras Homologue enriched in brain; S6K1/2 p70 ribosomal S6 kinase 1 and 2; SGK serum- and glucocorticoid-regulated kinase; SREBP1 sterol regulatory element binding protein 1c; TSC1/2 tuberous sclerosis protein 1 and 2

Possible Homo sapiens genes, matched automatically to the figure's text: TSC2, TSC1, RHEB
